L3MBTL2: innate immunity interactions
Curated in InnateDB. Organism: Homo sapiens.

AES interacts with L3MBTL2 (physical association). two hybrid, PMID 25416956
L3MBTL2 interacts with RNF2 (physical association). affinity chromatography technology, PMID 21596310; affinity chromatography technology, PMID 22325352; anti bait coimmunoprecipitation, epithelial cell, prostate gland, PMID 24457600; affinity chromatography technology, PMID 24457600